Fuentealb2016 - Genome-scale metabolic reconstruction (iPF215) of Piscirickettsia salmonis LF-89 (BioModels MODEL1610250000): 3-importe metal
Organism: Piscirickettsia salmonis
1 reaction.

- Mg + H2O (cpd00001_c0_c) + ATP → H+ (cpd00067_c0_c) + ADP (cpd00008_c0_c) + Mg (cpd00254_c0_c) + Phosphate (cpd00009_c0_c) in the cytoplasm. magnesium transport via ABC system (EC 3.6.3.2, 7.2.2.m), no gene assigned.